RHEA:83491: N(alpha)-formyl-L-methionyl-L-alanine + H2O = N(alpha)-formyl-L-methionine + L-alanine

Left side:
- N(alpha)-formyl-L-methionyl-L-alanine [N-formyl-L-methionyl-L-alaninate]: CHEBI:233100; formula C9H15N2O4S, charge -1; SMILES CSCC[C@H](NC=O)C(=O)N[C@@H](C)C(=O)[O-]
- H2O [water]: CHEBI:15377; formula H2O, charge 0; SMILES O
Right side:
- N(alpha)-formyl-L-methionine [N-formyl-L-methioninate]: CHEBI:57809; formula C6H10NO3S, charge -1; SMILES CSCC[C@H](NC=O)C(=O)[O-]
- L-alanine [L-alanine zwitterion]: CHEBI:57972; formula C3H7NO2, charge 0; SMILES C[C@H]([NH3+])C(=O)[O-]
Reaction SMILES (left to right): [H]C(=O)N[C@@H](CCSC)C(=O)N[C@@H](C)C(=O)[O-].[H]O[H]>>[H]C(=O)N[C@@H](CCSC)C(=O)[O-].C[C@H]([NH3+])C(=O)[O-]
Status: approved, chemically balanced.

Enzymes curated in Swiss-Prot (6 proteins, 6 organisms):
- Rattus norvegicus (Rat): Apeh, Acylamino-acid-releasing enzyme (P13676; physiological direction left-to-right; experimental; PMID:15938642)
- Bos taurus (Bovine): APEH, Acylamino-acid-releasing enzyme (P80227; physiological direction left-to-right; by similarity)
- Homo sapiens (Human): APEH, Acylamino-acid-releasing enzyme (P13798; physiological direction left-to-right; by similarity)
- Mus musculus (Mouse): Apeh, Acylamino-acid-releasing enzyme (Q8R146; physiological direction left-to-right; by similarity)
- Oryctolagus cuniculus (Rabbit): APEH, Acylamino-acid-releasing enzyme (P25154; physiological direction left-to-right; by similarity)
- Sus scrofa (Pig): APEH, Acylamino-acid-releasing enzyme (P19205; physiological direction left-to-right; by similarity)

Literature: PMID:15938642
